Candidate Homo sapiens genes, from OCR of the figure and alias matching: NLRP3, MYD88, TRAF6, IRAK1, IRAK4, IL18BP, TNF

Caption: Interleukin-18 signaling pathway and its functional binding with IL-18 receptor. This figure shows both classical and nonclassical pathways of IL-18 activation, exploring its possible signaling pathways which may lead to primary Sjögren’s syndrome (figure created by Biorender)
Paper: Expression of interleukin-18 in primary Sjögren syndrome and its potential mechanisms with disease: A systematic review and meta-analysis. Ying Deng, et al. Medicine (Baltimore). 2025 Mar 21;104(12). PMC11936574, F1
Pathway figure: Interleukin-18 signaling pathway and its functional binding with IL-18 receptor
